Organism: Bacillus subtilis 168
Source: SubtiWiki

Genes in order:
1. yheB (BSU_09790): unknown
2. yheA (BSU_09800): unknown

Operon: yheB to yheA operon
